D-Erythrulose 1-phosphate
KEGG compound C21285

Properties:
Formula: C4H9O7P
Exact mass: 200.0086
Mol weight: 200.0838

Reactions:
D-Erythrulose 1-phosphate <=> Erythrulose 1-phosphate (R11330, EC 5.1.3.38)
D-Erythritol 1-phosphate + NADP+ <=> D-Erythrulose 1-phosphate + NADPH + H+ (R11341, EC 1.1.1.402)

Cross-references:
PubChem: 318172265
